xylan degradation locus of termite gut metagenome (PUL0630)

Experimentally studied polysaccharide utilization locus (dbCAN-PUL).
Substrate: xylan
Direction: degradation
Organism: termite gut metagenome
Genome: HF548280.1, 18604-35744
Loci: BN138_221-BN138_229
Evidence: enzyme activity assay, affinity gel electrophoresis
PMID: 33187992
CAZyme families: CE20|CE20|GH11,GH10,GH115,GH43_1
Paper: Multimodularity of a GH10 Xylanase Found in the Termite Gut Metagenome. 33187992, Appl Environ Microbiol. 2021 Jan 15;87(3):e01714-20. doi: 10.1128/AEM.01714-20. Print 2021 Jan 15.

The functional screening of a Pseudacanthotermes militaris termite gut metagenomic library revealed an array of xylan-degrading enzymes, including P. militaris 25 (Pm25), a multimodular glycoside hydrolase family 10 (GH10). Sequence analysis showed details of the unusual domain organization of this enzyme. It consists of one catalytic domain, which is intercalated by two carbohydrate binding modules (CBMs) from family 4. The genes upstream of the genes encoding Pm25 are susC-susD-unk, suggesting Pm25 is a Xyn10C-like enzyme belonging to a polysaccharide utilization locus. The majority of Xyn10C-like enzymes shared the same interrupted domain architecture and were vastly distributed in different xylan utilization loci found in gut Bacteroidetes, indicating the importance of this enzyme in glycan acquisition for gut microbiota. To understand its unusual multimodularity and the possible role of the CBMs, a detailed characterization of the full-length Pm25 and truncated variants was performed. Results revealed that the GH10 catalytic module is specific toward the hydrolysis of xylan. Ligand binding results indicate that the GH10 module and the CBMs act independently, whereas the tandem CBM4s act synergistically with each other and improve enzymatic activity when assayed on insoluble polysaccharides. In addition, we show that the UNK protein upstream of Pm25 is able to bind arabinoxylan. Altogether, these findings contribute to a better understanding of the potential role of Xyn10C-like proteins in xylan utilization systems of gut bacteria.IMPORTANCE Xylan is the major hemicellulosic polysaccharide in cereals and contributes to the recalcitrance of the plant cell wall toward degradation. Members of the Bacteroidetes, one of the main phyla in rumen and human gut microbiota, have been shown to encode polysaccharide utilization loci dedicated to the degradation of xylan. Here, we present the biochemical characterization of a xylanase encoded by a Bacteroidetes strain isolated from the termite gut metagenome. This xylanase is a multimodular enzyme, the sequence of which is interrupted by the insertion of two CBMs from family 4. Our results show that this enzyme resembles homologues that were shown to be important for xylan degradation in rumen or human diet and show that the CBM insertion in the middle of the sequence seems to be a common feature in xylan utilization systems. This study shed light on our understanding of xylan degradation and plant cell wall deconstruction, which can be applied to several applications in food, feed, and bioeconomy.

Genes in order:

BN138_221, 1-3204 (+): transporter, TC 1.B.14.6.1
BN138_222, 3220-4896 (+): putative RagB-SusD domain-containing protein
BN138_223, 4918-6231 (+): putative sugar-binding protein
BN138_224, 6228-8558 (+): CAZyme, GH10
BN138_225, 8715-11087 (+): CAZyme, GH115
BN138_226, 11084-13609 (+): CAZyme, CE20 + CE20 + GH11
BN138_227, 13624-15042 (+): transporter, TC 2.A.2.3.2
BN138_228, 15047-16177 (+): CAZyme, GH10
BN138_229, 16185-17141 (+): CAZyme, GH43_1